SynGO synapse annotation of Cdh9
GO-CAM causal activity model. Organism: Mus musculus.
Rationale: The work shows CDH-9 immunofluorescence in the proximity of synaptic processes. Transfected expression of a tagged version of the CDH-9 indicates a discrete localization of the recombinantly expressed product outside but close to synaptic cluster. Overall evidence suggest targeted expression. Figure 8 highlights shRNA knock down of the CDH-9 proteins exerts a disruption of synaptic structure supporting synaptic function of the protein as assessed by quantitative morphometric EM. 3/7/2017 Pim - Fig.5C shows the homophilic adhesive property of Cadh9. Experimental description: Mouse in utero poration are explicitly mentioned in the methods but the culture method cited in the supplementary indicates rats and methods and figures do not clarify this. 3/2/2017 Pim - Overexpressed protein is of mouse species. Literal "cDNA encoding the predicted full-length cadherin-9 gene described in GenBank NM_009869.1 was amplified from a P7 mouse hippocampal cDNA library."
Gene products: Cdh9

Annotated activities:
1. activity of Cdh9 [RNAi, cell-based assay, confocal microscopy, electron microscopy, immunodetection assay, over expression analysis: PMID 21867881]
   part of: synaptic membrane adhesion (occurs in glutamatergic synapse (part of hippocampal formation)) [PMID 21867881]

2. activity of Cdh9 [RNAi, cell-based assay, confocal microscopy, electron microscopy, immunodetection assay, over expression analysis: PMID 21867881]
   part of: synaptic membrane adhesion (occurs in hippocampal mossy fiber to CA3 synapse) [PMID 21867881]